zinc finger and BTB domain-containing protein 38
KEGG ortholog K10510
Symbol: ZBTB38

[Functional classification]
  KEGG Orthology (KO) > Brite Hierarchies > Protein families: metabolism > Protein phosphatases and associated proteins
  KEGG Orthology (KO) > Brite Hierarchies > Protein families: genetic information processing > Transcription factors
  KEGG Orthology (KO) > Brite Hierarchies > Protein families: genetic information processing > Ubiquitin system
  Protein phosphatases and associated proteins > Protein serine/threonine phosphatases > Phosphoprotein phosphatases (PPPs) > Protein phosphatase-1 > PP1-interacting proteins (PIPs)
  Transcription factors > Eukaryotic type > Zinc finger > Cys2His2 BTB-ZF factors
  Ubiquitin system > Ubiquitin ligases (E3) > Multi subunit type E3 > Cul3 complex > Adoptor and target recognizing subunit (BTB)

[Genes in model organisms]
  Homo sapiens (human): ZBTB38
  Mus musculus (house mouse): Zbtb38
  Rattus norvegicus (rat): Zbtb38
  Danio rerio (zebrafish): zbtb38, zbtb4

[References]
  Kiefer H et al. ZENON, a novel POZ Kruppel-like DNA binding protein associated with differentiation and/or survival of late postmitotic neurons. Mol Cell Biol 25:1713-29 (2005) doi:10.1128/MCB.25.5.1713-1729.2005
